Text mining of the figure suggests these Homo sapiens genes: LRP6, EGFR, CXCR4, CTNNB1, STAT3, ADAM17, ADAM10, GEM, CAT, RHOA

Caption: The multiple pathways of CD44/CD44v6-promoted CIC motility: CD44/CD44v6 drive CIC motility by activation of signaling cascades as well as protease activation. (A) Motility can become promoted by the association with RTK. CD44v-EGFR binding induces EGFR activation. The activated EGFR in cooperation with CD44-associated ERM promotes initiates activation of the Stat3 pathway and EMT gene transcription factors. Through the association of CD44v4-v10 with MET, oncogenes become activated, which is accompanied by transformation of epithelial cells in the colon. Also via the CD44v6 association with MET, ERM promotes MET and downstream MAPK and β-catenin activation, which contributes to activation and nuclear localization of several EMT transcription factors. (B) CD44 also associates with GPCR, a prominent example being the CD44-CXCR4 axis. Depending on HA crosslinking, SDF1-bound, CD44v-associated CXCR4 promotes activation of the MAPK pathway, which supports tumor cell and EC motility. (C) CD44v contributes to EMT. As demonstrated for activation of the Wnt signaling cascade, the supportive CD44 activity can rely on CD44-associated molecules. CD44-associated LRP6 binds to Frizzled, which strengthens Wnt signaling. WNT signaling upregulates SNAI1 to repress epithelial genes, such as E-cadherin. (D) Through the association of CD44 with integrins, CD44 gains access to focal adhesion kinase (FAK), and integrins gain access to Src kinases and ERM proteins, so that the integrin-paxillin association becomes weakened and the GEM-integrated CD44-ezrin-integrin-FAK complex moves toward the leading edge of the cell, promoting cell migration. (E) The connection between CD44 and cytoskeletal linker protein provides another pathway promoting motility, where RHOA plays a major role. The RHOA-specific GEF p115RHOGEF, which interacts with CD44, activates the serine/threonine Rho kinase (ROCK), a downstream target of RHOA. ROCK phosphorylates CD44, leading to enhanced ankyrin binding and guiding CD44 to the leading edge of migrating cells. (F) The crosstalk with proteases adds to the engagement of CD44 in motility. Three examples are shown. CD44-associated PLCγ triggers via IP3 Ca++ influx. Ca++ promotes proADAM10 dissociation from calmodulin; membrane bound ADAM10 contribution to cleavage of the CD44 extracellular regions. ADAM17 colocalizes with CD44 at Rac-regulated membrane ruffling areas and becomes activated by PKC and Rac. Finally, activated ADAM17 also promotes CD44 extracellular region cleavage. After ectodomain cleavage, CD44 becomes accessible to the presenilin/γ-secretase complex, which triggers intramembrane CD44 cleavage, setting free the CD44-ICD. The CD44-ICD binding to a DNA consensus sequence in the promoter regions of CD44 and MMP-9 gene potentiates CD44 and MMP9 transcription.
Paper: CD44/CD44v6 a Reliable Companion in Cancer-Initiating Cell Maintenance and Tumor Progression. Zhe Wang, et al. Front Cell Dev Biol. 2018;6:97. PMC6122270, F4
Pathway figure: Multiple pathways of CD44/CD44v6-promoted CIC motility: CD44/CD44v6 drive CIC motility by activation of signaling cascades as well as protease activation
